Biosynthesis of roseoflavin in Streptomyces davaonensis JCM 4913

Organism: Streptomyces davaonensis JCM 4913 (NCBI taxon 1214101)
Biosynthetic class: other, flavin
Locus: HE971709.1, positions 5263727-5266176
Annotation: completeness unknown, quality questionable.

Compounds
roseoflavin: C18H23N5O6, 405.1648 Da; SMILES CC1=CC2=C(C=C1N(C)C)N(C3=NC(=O)NC(=O)C3=N2)CC(C(C(CO)O)O)O; database ids pubchem:170973

Genes, in cluster order
ribA3 (BN159_4727, CCK29106.1; 211 aa, - strand): GTP cyclohydrolase II
BN159_4728 (CCK29107.1; 167 aa, - strand): MarR-family transcriptional regulator. predicted role: regulatory
ribG7 (BN159_4729, CCK29108.1; 375 aa, + strand): Riboflavin biosynthesis protein RibD. predicted role: biosynthetic, additional; EC 1.1.1.193

References: PMID 23043000